Reaction: hydrogencarbonate + H(+) + cyanate = CO2 + carbamate
Mass and charge balanced.

The same reaction in each source database:
- BiGG: Carbamate + CO2 CO2 = Cyanate + H+ + Bicarbonate
- KEGG: Cyanate + H+ + HCO3- <=> CO2 + Carbamate
- MetaCyc: cyanate + hydrogen carbonate + H+ => carbamate + CO2
- Rhea: cyanate + hydrogencarbonate + H(+) = carbamate + CO2
- ModelSEED: H+ + H2CO3 + Cyanate = CO2 + Carbamate
- VMH: h + Bicarbonate + Cyanate => Carbon dioxide + Carbamate

Names: Cyanate lyase; carbamate hydro-lyase; cyanate C-N-lyase; cyanate hydratase; Cyanate C-N-lyase; R03546; cyanase; cyanate aminohydrolase; cyanate hydrolase; cyanate lyase; rxn1037_r; rxn1037_v
EC numbers: 4.2.1.104 (cyanase)
Source identifiers: BiGG CYNL, KEGG R03546, MetaCyc R524-RXN, Rhea 18489, ModelSEED rxn02529, ModelSEED rxn33516, ModelSEED rxn33526, VMH CYNTCNL
MetaNetX MNXR139204
